EC 6.3.1.7: 4-methyleneglutamate--ammonia ligase

Other names: 4-methyleneglutamine synthetase
Class: Ligases (EC 6.-.-.-) > Forming carbon-nitrogen bonds (EC 6.3.-.-) > Acid--ammonia (or amine) ligases (amide synthases) (EC 6.3.1.-)
Reaction catalysed:
- 4-methylene-L-glutamate + NH4(+) + ATP = 4-methylene-L-glutamine + AMP + diphosphate + H(+)
Rhea reactions: 4-methylene-L-glutamate + NH4(+) + ATP = 4-methylene-L-glutamine + AMP + diphosphate + H(+) (RHEA:13853)
Comments:
- Glutamine can act instead of NH3, more slowly.
